Hydralazine
Canis lupus familiaris, Comparative Toxicogenomics Database, MeSH D006830

Effects on cell and tissue processes:
- Hydralazine results in decreased regulation of blood pressure, in Heart Atria (PMID 624165)
- Hydralazine inhibits the reaction [Oxygen deficiency results in increased vasoconstriction], in Lung, Blood Vessels (PMID 2962545)
